N-(7-hydroxy-5,6,7,8-tetrahydronaphthalen-1-yl)-3-(2-(piperidin-1-yl)-6-(trifluoromethyl)pyridin-3-yl)acrylamide
Mus musculus, Comparative Toxicogenomics Database, MeSH C521703

Interactions in context:
- [N-(7-hydroxy-5,6,7,8-tetrahydronaphthalen-1-yl)-3-(2-(piperidin-1-yl)-6-(trifluoromethyl)pyridin-3-yl)acrylamide binds to and results in decreased activity of TRPV1 protein] which results in decreased susceptibility to Morphine (PMID 18774343)
